Type: protein
Organism: Homo sapiens

Curated causal relations that act on it:
KLC1 (Kinesin light chain 1) up-regulates the activity of [this protein] by binding.
  Evidence (PMID 14970196; Rattus norvegicus): We identified the light chain subunit (KLC1) of kinesin-I as an interacting partner for torsinA, with binding occurring between the tetratricopeptide repeat domain of KLC1 and the carboxyl-terminal region of torsinA. Coimmunoprecipitation analysis demonstrated that wildtype torsinA and kinesin-I form a complex in vivo. These studies suggest that wild-type torsinA undergoes anterograde transport along microtubules mediated by kinesin and may act as a molecular chaperone regulating kinesin activity and/or cargo binding.

Regulated entity: TOR1A
Identifier: O14656
Protein name: Torsin-1A